MNXR177201: RXN-8364.c

Reaction: 1-18:3-2-16:0-digalactosyldiacylglycerol (MNXM13873) = 1-18:2-2-16:0-digalactosyldiacylglycerol (MNXM9562)
Not balanced or not checked.
EC numbers: 1.14.99.-

The same reaction in each source database:
- ModelSEED rxn24861 (RXN-8364.c): 1-18:2-2-16:0-digalactosyldiacylglycerol = 2 H+ + 1-18:3-2-16:0-digalactosyldiacylglycerol
- ModelSEED rxn24862 (RXN-8364.d): 1-18:2-2-16:0-digalactosyldiacylglycerol = 2 H+ + 1-18:3-2-16:0-digalactosyldiacylglycerol
- ModelSEED rxn33402 (RXN-8364; rxn1351_r): 1-18:2-2-16:0-digalactosyldiacylglycerol = 2 H+ + 1-18:3-2-16:0-digalactosyldiacylglycerol
